Protein: pyk3
Species: Dictyostelium discoideum
Database: Gene Ontology annotations (dictyBase)
Regulator gene: DDB_G0289001, DPYK family protein kinase

Targets (1):
- dstC (Q54BD4), signal transducer and activator of transcription family protein: target of protein tyrosine kinase activity, direct assay, during or as part of cellular response to sorbitol, PMID 24587195; target of protein tyrosine kinase activity, direct assay, during or as part of cellular response to sorbitol, PMID 25143406
